Cardiovascular complications in inflammatory bowel disease
Cardiovascular complications in inflammatory bowel disease. Rudolf Schicho, et al. Curr Drug Targets. ;16(3):181-188. PMC4366573, Fig. 1

Aberrant levels of coagulation factors are found in IBD patients that may lead to hypercoagulability. The coagulation cascade can be devided in an intrinsic, extrinsic and common pathway. Fibrinolysis (Fibrinolytic system) and thrombin generation (Thrombin-generating system) takes also part in the coagulation system []. Within the extrinsic pathway, higher levels of factor VIIa has been been found in IBD patients vs. quiescent patients [] while in the intrinsic pathway, Factors XIa and IXa were found elevated in ulcerative colitis (UC) patients vs. patients with inactive UC []. Additionally, Factors Va and Xa of the common pathway showed higher levels in active vs. inactive UC []. Within the thrombin generating system, prothrombin fragments 1+2 (F1+2) and the thrombin-antithrombin complex (TAT) were also significantly elevated in IBD patients vs. patients in quiescent phase [] whereas thrombin inhibitor antithrombin III was decreased []. Within the fibrinolytic system, inhibitor of plasminogen activator-1 (PAI-1) and thrombin-activatable fibrinolysis inhibitor (TAFI) were increased while tissue plasminogen activator (tPA) was decreased in IBD patients vs. healthy controls [, , ] suggesting promotion of prothrombotic mechanisms in IBD.

Possible Homo sapiens genes, matched automatically to the figure's text: SERPINE1, BTK, F12, CPB2
